Regulog: GguR - Ralstonia
Species: Ralstonia
Database: RegPrecise 3
Biological process: Glucarate utilization; Galactarate utilization
Regulator family: GntR/Others
Regulator type: Transcription factor
Genomes: Cupriavidus taiwanensis (7 genes); Ralstonia eutropha JMP134 (8 genes); Ralstonia metallidurans CH34 (8 genes); Ralstonia solanacearum GMI1000 (6 genes); Ralstonia eutropha H16 (7 genes); Ralstonia pickettii 12J (6 genes)
Most common sites: CTGTCATCGTATGACTG, CAGTCATACGATGACAG, TTGTCGTACGATGACTG, ATGTTGTCGTACAACAC, ATGTTGTCAGACAACGT, TAGTTGTACGATGACGT

Regulated gene orthologs, most conserved first:
- gguR (Predicted D-glucarate or D-galactorate utilization regulator, GntR family): 6 of 6 genomes (RALTA_B0132, Reut_B3714, Rmet_0833, RS04109, H16_B0126, Rpic_0945)
- gudD (Glucarate dehydratase (EC 4.2.1.40)): 6 of 6 genomes (RALTA_B0133, Reut_B3715, Rmet_0834, RSc1079, H16_B0127, Rpic_0946)
- kdgD (5-dehydro-4-deoxyglucarate dehydratase (EC 4.2.1.41)): 4 of 6 genomes (RALTA_B0137, Reut_B3688, Rmet_4736, H16_B0131)
- kgsD (Alpha-ketoglutaric semialdehyde dehydrogenase (EC 1.2.1.26)): 4 of 6 genomes (RALTA_B0136, Reut_B3713, Rmet_0832, H16_B0130)
- garD (D-galactarate dehydratase (EC 4.2.1.42)): 4 of 6 genomes (RALTA_B0782, Reut_B3690, Rmet_4734, H16_B0965)
- tctC2 (Tripartite tricarboxylate transporter family receptor, putative transporter for uronates): 4 of 6 genomes (RALTA_B0134, Reut_B3716, Rmet_0835, H16_B0128)
- tctC1 (Tripartite tricarboxylate transporter family receptor, putative transporter for uronates): 4 of 6 genomes (RALTA_B0135, Reut_A1006, Rmet_0971, H16_B0129)
- gudP1 (D-glucarate permease): 2 of 6 genomes (Reut_B3689, Rmet_4735)
- exuT (Hexuronate transporter, MFS family): 2 of 6 genomes (RSc1080, Rpic_0947)
- agl (Alpha-glucosidase (EC 3.2.1.20)): 2 of 6 genomes (RS04106, Rpic_0948)
- omp (Outer membrane porin protein 32 precursor): 2 of 6 genomes (RS04105, Rpic_0949)
- aldE (Aldose 1-epimerase): 2 of 6 genomes (RS04104, Rpic_0950)
